RHEA:11988: cyclopropane-fatty-acyl-phospholipid synthase

Enzyme classification: EC 2.1.1.79, cyclopropane-fatty-acyl-phospholipid synthase
Equation: a 1-acyl-2-(9Z)-enoyl-sn-glycero-3-phospholipid + S-adenosyl-L-methionine = a 1-acyl-2-(9-cyclopronane)-acyl-sn-glycero-3-phospholipid + S-adenosyl-L-homocysteine + H(+)
Left side:
- a 1-acyl-2-(9Z)-enoyl-sn-glycero-3-phospholipid [1-acyl-2-[(Z)-9,10-enoyl]-sn-glycero-3-phospholipid(1−)]: CHEBI:76593; formula C14H21O8PR3, charge -1; SMILES */C=C\CCCCCCCC(=O)O[C@H](COC(*)=O)COP(=O)([O-])O*
- S-adenosyl-L-methionine [S-adenosyl-L-methionine zwitterion]: CHEBI:59789; formula C15H23N6O5S, charge 1; SMILES C[S+](CC[C@H]([NH3+])C(=O)[O-])C[C@H]1O[C@@H](n2cnc3c(N)ncnc32)[C@H](O)[C@@H]1O
Right side:
- a 1-acyl-2-(9-cyclopronane)-acyl-sn-glycero-3-phospholipid [1-acyl-2-(9,10-methyleneacyl)-sn-glycero-3-phospholipid(1−)]: CHEBI:76594; formula C15H23O8PR3, charge -1; SMILES *OP(=O)([O-])OC[C@@H](COC(*)=O)OC(=O)CCCCCCCC1CC1*
- S-adenosyl-L-homocysteine [S-adenosyl-L-homocysteine zwitterion]: CHEBI:57856; formula C14H20N6O5S, charge 0; SMILES Nc1ncnc2c1ncn2[C@@H]1O[C@H](CSCC[C@H]([NH3+])C(=O)[O-])[C@@H](O)[C@H]1O
- H(+) [hydron]: CHEBI:15378; formula H, charge 1; SMILES [H+]
Reaction SMILES (left to right): */C=C\CCCCCCCC(=O)O[C@H](COC(*)=O)COP(=O)([O-])O*.C[S+](CC[C@H]([NH3+])C(=O)[O-])C[C@H]1O[C@@H](N2C=NC3=C2N=CN=C3N)[C@H](O)[C@@H]1O>>*OP(=O)([O-])OC[C@@H](COC(*)=O)OC(=O)CCCCCCCC1CC1*.NC1=NC=NC2=C1N=CN2[C@@H]1O[C@H](CSCC[C@H]([NH3+])C(=O)[O-])[C@@H](O)[C@H]1O.[H+]
Status: approved, chemically balanced.
Gene Ontology function: GO:0008825 cyclopropane-fatty-acyl-phospholipid synthase activity
Cross-references: EcoCyc 2.1.1.79-RXN; MetaCyc 2.1.1.79-RXN; KEGG R03411

Enzymes curated in Swiss-Prot (15 proteins, 8 organisms):
- Escherichia coli (strain K12): cfa, Cyclopropane-fatty-acyl-phospholipid synthase (P0A9H7; experimental; PMID:1445840, PMID:30057024)
- Mycobacterium tuberculosis (strain ATCC 25177 / H37Ra): mmaA2, Cyclopropane mycolic acid synthase MmaA2 (A5U029; experimental; PMID:8917504); cmaA1, Cyclopropane mycolic acid synthase 1 (A5U866; experimental; PMID:7604045)
- Mycobacterium tuberculosis (strain ATCC 25618 / H37Rv): pcaA, Cyclopropane mycolic acid synthase 3 (P9WPB3; experimental; PMID:22621931); cmaA2, Cyclopropane mycolic acid synthase 2 (P9WPB5; experimental; PMID:11092877, PMID:7592990); cmaA1, Cyclopropane mycolic acid synthase 1 (P9WPB7; experimental; PMID:7592990); mmaA2, Cyclopropane mycolic acid synthase MmaA2 (Q79FX6; experimental; PMID:12502719, PMID:20472794)
- Citrobacter freundii: cfa, Cyclopropane-fatty-acyl-phospholipid synthase (P45509)
- Escherichia coli O6:H1 (strain CFT073 / ATCC 700928 / UPEC): cfa, Cyclopropane-fatty-acyl-phospholipid synthase (P0A9H8)
- Mycobacterium bovis (strain ATCC BAA-935 / AF2122/97): cmaA2, Cyclopropane mycolic acid synthase 2 (P0A5P1); cmaC, Cyclopropane mycolic acid synthase MmaA2 (Q7U1J9)
- Mycobacterium leprae (strain TN): cmaA2, Cyclopropane mycolic acid synthase 2 (Q49807)
- Mycobacterium tuberculosis (strain CDC 1551 / Oshkosh): pcaA, Cyclopropane mycolic acid synthase 3 (P9WPB2); cmaA2, Cyclopropane mycolic acid synthase 2 (P9WPB4); cmaA1, Cyclopropane mycolic acid synthase 1 (P9WPB6)

Literature: PMID:14214089, PMID:22621931
